6-phosphofructokinase
Rhea reaction RHEA:16109 (part 2 of 2)

Enzyme classification: EC 2.7.1.11, 6-phosphofructokinase
Equation: beta-D-fructose 6-phosphate + ATP = beta-D-fructose 1,6-bisphosphate + ADP + H(+)
Left side:
- beta-D-fructose 6-phosphate [β-D-fructofuranose 6-phosphate(2−)]: CHEBI:57634; formula C6H11O9P, charge -2; SMILES O=P([O-])([O-])OC[C@H]1O[C@](O)(CO)[C@@H](O)[C@@H]1O
- ATP [ATP(4−)]: CHEBI:30616; formula C10H12N5O13P3, charge -4; SMILES Nc1ncnc2c1ncn2[C@@H]1O[C@H](COP(=O)([O-])OP(=O)([O-])OP(=O)([O-])[O-])[C@@H](O)[C@H]1O
Right side:
- beta-D-fructose 1,6-bisphosphate [β-D-fructofuranose 1,6-bisphosphate(4−)]: CHEBI:32966; formula C6H10O12P2, charge -4; SMILES O=P([O-])([O-])OC[C@H]1O[C@](O)(COP(=O)([O-])[O-])[C@@H](O)[C@@H]1O
- ADP [ADP(3−)]: CHEBI:456216; formula C10H12N5O10P2, charge -3; SMILES Nc1ncnc2c1ncn2[C@@H]1O[C@H](COP(=O)([O-])OP(=O)([O-])[O-])[C@@H](O)[C@H]1O
- H(+) [hydron]: CHEBI:15378; formula H, charge 1; SMILES [H+]
Reaction SMILES (left to right): O=P([O-])([O-])OC[C@H]1O[C@](O)(CO)[C@@H](O)[C@@H]1O.NC1=NC=NC2=C1N=CN2[C@@H]1O[C@H](COP(=O)([O-])OP(=O)([O-])OP(=O)([O-])[O-])[C@@H](O)[C@H]1O>>O=P([O-])([O-])OC[C@H]1O[C@](O)(COP(=O)([O-])[O-])[C@@H](O)[C@@H]1O.NC1=NC=NC2=C1N=CN2[C@@H]1O[C@H](COP(=O)([O-])OP(=O)([O-])[O-])[C@@H](O)[C@H]1O.[H+]
Status: approved, chemically balanced.
Gene Ontology function: GO:0003872 6-phosphofructokinase activity
Cross-references: EcoCyc 6PFRUCTPHOS-RXN; MetaCyc 6PFRUCTPHOS-RXN; Reactome R-HSA-70467.8; KEGG R00756

- Lacticaseibacillus casei (strain BL23) (Lactobacillus casei): pfkA, ATP-dependent 6-phosphofructokinase (B3WE64; by sequence model)
- Lacticaseibacillus paracasei (strain ATCC 334 / BCRC 17002 / CCUG 31169 / CIP 107868 / KCTC 3260 / NRRL B-441) (Lactobacillus paracasei): pfkA, ATP-dependent 6-phosphofructokinase (Q039I0; by sequence model)
- Lactiplantibacillus plantarum (strain ATCC BAA-793 / NCIMB 8826 / WCFS1) (Lactobacillus plantarum): pfkA, ATP-dependent 6-phosphofructokinase (Q88VY1; by sequence model)
- Lactobacillus acidophilus (strain ATCC 700396 / NCK56 / N2 / NCFM): pfkA, ATP-dependent 6-phosphofructokinase (Q5FKG6; by sequence model)
- Lactobacillus delbrueckii subsp. bulgaricus: pfkA, ATP-dependent 6-phosphofructokinase (P80019; by sequence model)
- Lactobacillus gasseri (strain ATCC 33323 / DSM 20243 / BCRC 14619 / CIP 102991 / JCM 1131 / KCTC 3163 / NCIMB 11718 / NCTC 13722 / AM63): pfkA, ATP-dependent 6-phosphofructokinase (Q043V2; by sequence model)
- Lactobacillus helveticus (strain DPC 4571): pfkA, ATP-dependent 6-phosphofructokinase (A8YV22; by sequence model)
- Lactobacillus johnsonii (strain CNCM I-12250 / La1 / NCC 533): pfkA, ATP-dependent 6-phosphofructokinase (Q74JM8; by sequence model)
- Lactococcus lactis subsp. cremoris (strain MG1363): pfkA, ATP-dependent 6-phosphofructokinase (A2RKA2; by sequence model)
- Lactococcus lactis subsp. cremoris (strain SK11): pfkA, ATP-dependent 6-phosphofructokinase (Q02YK5; by sequence model)
- Lactococcus lactis subsp. lactis (strain IL1403) (Streptococcus lactis): pfkA, ATP-dependent 6-phosphofructokinase (P0DOB5; by sequence model)
- Ligilactobacillus salivarius (strain UCC118) (Lactobacillus salivarius): pfkA, ATP-dependent 6-phosphofructokinase (Q1WTT3; by sequence model)
- Listeria innocua serovar 6a (strain ATCC BAA-680 / CLIP 11262): pfkA, ATP-dependent 6-phosphofructokinase (Q92BE4; by sequence model)
- Listeria monocytogenes serotype 4a (strain HCC23): pfkA, ATP-dependent 6-phosphofructokinase (B8DHH7; by sequence model)
- Listeria monocytogenes serotype 4b (strain CLIP80459): pfkA, ATP-dependent 6-phosphofructokinase (C1KVL8; by sequence model)
- Listeria monocytogenes serotype 4b (strain F2365): pfkA, ATP-dependent 6-phosphofructokinase (Q71Z96; by sequence model)
- Listeria monocytogenes serovar 1/2a (strain ATCC BAA-679 / EGD-e): pfkA, ATP-dependent 6-phosphofructokinase (Q8Y6W0; by sequence model)
- Listeria welshimeri serovar 6b (strain ATCC 35897 / DSM 20650 / CCUG 15529 / CIP 8149 / NCTC 11857 / SLCC 5334 / V8): pfkA, ATP-dependent 6-phosphofructokinase (A0AJ20; by sequence model)
- Lysinibacillus sphaericus (Bacillus sphaericus): pfkA, ATP-dependent 6-phosphofructokinase (Q93LR4; by sequence model)
- Macaca fascicularis (Crab-eating macaque) (Cynomolgus monkey): PFKM, ATP-dependent 6-phosphofructokinase, muscle type (Q60HD9; physiological direction left-to-right; by sequence model)
- Macrococcoides caseolyticum (strain JCSC5402) (Macrococcus caseolyticus): pfkA, ATP-dependent 6-phosphofructokinase (B9E7A4; by sequence model)
- Malacoplasma penetrans (strain HF-2) (Mycoplasma penetrans): pfkA, Probable ATP-dependent 6-phosphofructokinase (Q8EVH2; by similarity)
- Mannheimia succiniciproducens (strain KCTC 0769BP / MBEL55E): pfkA, ATP-dependent 6-phosphofructokinase (Q65VM6; by sequence model)
- Mesomycoplasma hyopneumoniae (strain 232) (Mycoplasma hyopneumoniae): pfkA, ATP-dependent 6-phosphofructokinase (Q601D3; by sequence model)
- Mesomycoplasma hyopneumoniae (strain 7448) (Mycoplasma hyopneumoniae): pfkA, ATP-dependent 6-phosphofructokinase (Q4A8Q3; by sequence model)
- Mesomycoplasma hyopneumoniae (strain J / ATCC 25934 / NCTC 10110) (Mycoplasma hyopneumoniae): pfkA, ATP-dependent 6-phosphofructokinase (Q4AAM2; by sequence model)
- Mycobacterium bovis (strain ATCC BAA-935 / AF2122/97): pfkA, ATP-dependent 6-phosphofructokinase (P65691; by sequence model)
- Mycobacterium leprae (strain TN): pfkA, ATP-dependent 6-phosphofructokinase (O33106; by sequence model)
- Mycobacterium tuberculosis (strain CDC 1551 / Oshkosh): pfkB, ATP-dependent 6-phosphofructokinase isozyme 2 (P9WID2; by similarity); pfkA, ATP-dependent 6-phosphofructokinase (P9WID6; by sequence model)
- Mycoplasma capricolum subsp. capricolum (strain California kid / ATCC 27343 / NCTC 10154): pfkA, ATP-dependent 6-phosphofructokinase (Q2SSQ6; by sequence model)
- Mycoplasma mobile (strain ATCC 43663 / 163K / NCTC 11711) (Mesomycoplasma mobile): pfkA, ATP-dependent 6-phosphofructokinase (Q6KHX0; by sequence model)
- Mycoplasmoides genitalium (strain ATCC 33530 / DSM 19775 / NCTC 10195 / G37) (Mycoplasma genitalium): pfkA, Probable ATP-dependent 6-phosphofructokinase (P47457; by similarity)
- Mycoplasmoides pneumoniae (strain ATCC 29342 / M129 / Subtype 1) (Mycoplasma pneumoniae): pfkA, Probable ATP-dependent 6-phosphofructokinase (P75476; by similarity)
- Mycoplasmopsis pulmonis (strain UAB CTIP) (Mycoplasma pulmonis): pfkA, ATP-dependent 6-phosphofructokinase (Q98PW8; by sequence model)
- Natranaerobius thermophilus (strain ATCC BAA-1301 / DSM 18059 / JW/NM-WN-LF): pfkA, ATP-dependent 6-phosphofructokinase (B2A6Y0; by sequence model)
- Nostoc sp. (strain PCC 7120 / SAG 25.82 / UTEX 2576): pfkA1, ATP-dependent 6-phosphofructokinase 1 (Q8YKG3; by sequence model); pfkA2, ATP-dependent 6-phosphofructokinase 2 (Q8YVR1; by sequence model)
- Oceanobacillus iheyensis (strain DSM 14371 / CIP 107618 / JCM 11309 / KCTC 3954 / HTE831): pfkA, ATP-dependent 6-phosphofructokinase (Q8EPD6; by sequence model)
- Oryctolagus cuniculus (Rabbit): PFKM, ATP-dependent 6-phosphofructokinase, muscle type (P00511; physiological direction left-to-right; by sequence model); PFKP, ATP-dependent 6-phosphofructokinase, platelet type (P47859; physiological direction left-to-right; by sequence model)
- Paenibacillus macquariensis (Bacillus macquariensis): pfkA, ATP-dependent 6-phosphofructokinase (Q59214; by sequence model)
- Pasteurella multocida (strain Pm70): pfkA, ATP-dependent 6-phosphofructokinase (Q9CPH2; by sequence model)
- Pectobacterium atrosepticum (strain SCRI 1043 / ATCC BAA-672) (Erwinia carotovora subsp. atroseptica): pfkA, ATP-dependent 6-phosphofructokinase (Q6CZ46; by sequence model)
- Pectobacterium carotovorum subsp. carotovorum (strain PC1): pfkA, ATP-dependent 6-phosphofructokinase (C6DHK2; by sequence model)
- Pediococcus pentosaceus (strain ATCC 25745 / CCUG 21536 / LMG 10740 / 183-1w): pfkA, ATP-dependent 6-phosphofructokinase (Q03F74; by sequence model)
- Persephonella marina (strain DSM 14350 / EX-H1): pfkA, ATP-dependent 6-phosphofructokinase (C0QQX4; by sequence model)
- Photobacterium profundum (strain SS9): pfkA, ATP-dependent 6-phosphofructokinase (Q6LVK2; by sequence model)
- Pongo abelii (Sumatran orangutan) (Pongo pygmaeus abelii): PFKP, ATP-dependent 6-phosphofructokinase, platelet type (Q5R636; physiological direction left-to-right; by sequence model); PFKL, ATP-dependent 6-phosphofructokinase, liver type (Q5R7V5; physiological direction left-to-right; by sequence model); PFKM, ATP-dependent 6-phosphofructokinase, muscle type (Q5RAG9; physiological direction left-to-right; by sequence model)
- Propionibacterium freudenreichii subsp. shermanii (strain ATCC 9614 / DSM 4902 / CIP 103027 / NCIMB 8099 / CIRM-BIA1): pfkA, ATP-dependent 6-phosphofructokinase (D7GCU5; by sequence model)
- Rattus norvegicus (Rat): Pfkl, ATP-dependent 6-phosphofructokinase, liver type (P30835; physiological direction left-to-right; by sequence model); Pfkm, ATP-dependent 6-phosphofructokinase, muscle type (P47858; physiological direction left-to-right; by sequence model); Pfkp, ATP-dependent 6-phosphofructokinase, platelet type (P47860; physiological direction left-to-right; by sequence model)
- Salmonella agona (strain SL483): pfkA, ATP-dependent 6-phosphofructokinase (B5F0P6; by sequence model)
- Salmonella arizonae (strain ATCC BAA-731 / CDC346-86 / RSK2980): pfkA, ATP-dependent 6-phosphofructokinase (A9MI50; by sequence model)
- Salmonella choleraesuis (strain SC-B67): pfkA, ATP-dependent 6-phosphofructokinase (Q57HF3; by sequence model)
- Salmonella dublin (strain CT_02021853): pfkA, ATP-dependent 6-phosphofructokinase (B5FPR2; by sequence model)
- Salmonella enteritidis PT4 (strain P125109): pfkA, ATP-dependent 6-phosphofructokinase (B5QWZ5; by sequence model)
- Salmonella gallinarum (strain 287/91 / NCTC 13346): pfkA, ATP-dependent 6-phosphofructokinase (B5RFA9; by sequence model)
- Salmonella heidelberg (strain SL476): pfkA, ATP-dependent 6-phosphofructokinase (B4TCK0; by sequence model)
- Salmonella newport (strain SL254): pfkA, ATP-dependent 6-phosphofructokinase (B4T049; by sequence model)
- Salmonella paratyphi A (strain AKU_12601): pfkA, ATP-dependent 6-phosphofructokinase (B5BJI2; by sequence model)
- Salmonella paratyphi A (strain ATCC 9150 / SARB42): pfkA, ATP-dependent 6-phosphofructokinase (Q5PIR6; by sequence model)
- Salmonella paratyphi B (strain ATCC BAA-1250 / SPB7): pfkA, ATP-dependent 6-phosphofructokinase (A9MZE7; by sequence model)
- Salmonella paratyphi C (strain RKS4594): pfkA, ATP-dependent 6-phosphofructokinase (C0Q414; by sequence model)
- Salmonella schwarzengrund (strain CVM19633): pfkA, ATP-dependent 6-phosphofructokinase (B4TPS6; by sequence model)
- Salmonella typhi: pfkA, ATP-dependent 6-phosphofructokinase (P65693; by sequence model)
- Salmonella typhimurium (strain LT2 / SGSC1412 / ATCC 700720): pfkA, ATP-dependent 6-phosphofructokinase (P65692; by sequence model)
- Serratia proteamaculans (strain 568): pfkA, ATP-dependent 6-phosphofructokinase (A8GLB0; by sequence model)
- Shigella boydii serotype 18 (strain CDC 3083-94 / BS512): pfkA, ATP-dependent 6-phosphofructokinase isozyme 1 (B2TVQ8; by sequence model)
- Shigella boydii serotype 4 (strain Sb227): pfkA, ATP-dependent 6-phosphofructokinase isozyme 1 (Q31U74; by sequence model)
- Shigella dysenteriae serotype 1 (strain Sd197): pfkA, ATP-dependent 6-phosphofructokinase isozyme 1 (Q32A80; by sequence model)
- Shigella flexneri: pfkA, ATP-dependent 6-phosphofructokinase isozyme 1 (P0A798; by sequence model)
- Shigella sonnei (strain Ss046): pfkA, ATP-dependent 6-phosphofructokinase isozyme 1 (Q3YV62; by sequence model)
- Shouchella clausii (strain KSM-K16) (Alkalihalobacillus clausii): pfkA, ATP-dependent 6-phosphofructokinase (Q5WEF6; by sequence model)
- Sodalis glossinidius (strain morsitans): pfkA, ATP-dependent 6-phosphofructokinase (Q2NQX2; by sequence model)
- Spiroplasma citri: pfkA, ATP-dependent 6-phosphofructokinase (P20275; by sequence model)
- Staphylococcus aureus (strain COL): pfkA, ATP-dependent 6-phosphofructokinase (Q5HF75; by sequence model)
- Staphylococcus aureus (strain JH1): pfkA, ATP-dependent 6-phosphofructokinase (A6U2G5; by sequence model)
- Staphylococcus aureus (strain JH9): pfkA, ATP-dependent 6-phosphofructokinase (A5ITM2; by sequence model)
- Staphylococcus aureus (strain MRSA252): pfkA, ATP-dependent 6-phosphofructokinase (Q6GG08; by sequence model)
- Staphylococcus aureus (strain MSSA476): pfkA, ATP-dependent 6-phosphofructokinase (Q6G8M8; by sequence model)
- Staphylococcus aureus (strain MW2): pfkA, ATP-dependent 6-phosphofructokinase (P65695; by sequence model)
- Staphylococcus aureus (strain Mu50 / ATCC 700699): pfkA, ATP-dependent 6-phosphofructokinase (P65694; by sequence model)
- Staphylococcus aureus (strain N315): pfkA, ATP-dependent 6-phosphofructokinase (P99165; by sequence model)
- Staphylococcus aureus (strain Newman): pfkA, ATP-dependent 6-phosphofructokinase (A6QHN3; by sequence model)
- Staphylococcus aureus (strain USA300 / TCH1516): pfkA, ATP-dependent 6-phosphofructokinase (A8Z2L4; by sequence model)
- Staphylococcus aureus (strain bovine RF122 / ET3-1): pfkA, ATP-dependent 6-phosphofructokinase (Q2YTE2; by sequence model)
- Staphylococcus carnosus (strain TM300): pfkA, ATP-dependent 6-phosphofructokinase (B9DN94; by sequence model)
- Staphylococcus epidermidis (strain ATCC 12228 / FDA PCI 1200): pfkA, ATP-dependent 6-phosphofructokinase (Q8CS68; by sequence model)
- Staphylococcus epidermidis (strain ATCC 35984 / DSM 28319 / BCRC 17069 / CCUG 31568 / BM 3577 / RP62A): pfkA, ATP-dependent 6-phosphofructokinase (Q5HNK6; by sequence model)
- Streptococcus agalactiae serotype III (strain NEM316): pfkA, ATP-dependent 6-phosphofructokinase (P65696; by sequence model)
- Streptococcus agalactiae serotype Ia (strain ATCC 27591 / A909 / CDC SS700): pfkA, ATP-dependent 6-phosphofructokinase (Q3K1E6; by sequence model)
- Streptococcus agalactiae serotype V (strain ATCC BAA-611 / 2603 V/R): pfkA, ATP-dependent 6-phosphofructokinase (P65697; by sequence model)
- Streptococcus equi subsp. equi (strain 4047): pfkA, ATP-dependent 6-phosphofructokinase (C0M8V6; by sequence model)
- Streptococcus equi subsp. zooepidemicus (strain H70): pfkA, ATP-dependent 6-phosphofructokinase (C0MGJ9; by sequence model)
- Streptococcus equi subsp. zooepidemicus (strain MGCS10565): pfkA, ATP-dependent 6-phosphofructokinase (B4U2M2; by sequence model)
- Streptococcus gordonii (strain Challis / ATCC 35105 / BCRC 15272 / CH1 / DL1 / V288): pfkA, ATP-dependent 6-phosphofructokinase (A8AXW1; by sequence model)
- Streptococcus mutans serotype c (strain ATCC 700610 / UA159): pfkA, ATP-dependent 6-phosphofructokinase (Q8DTX6; by sequence model)
- Streptococcus pneumoniae (strain 70585): pfkA, ATP-dependent 6-phosphofructokinase (C1C6M8; by sequence model)
- Streptococcus pneumoniae (strain ATCC 700669 / Spain 23F-1): pfkA, ATP-dependent 6-phosphofructokinase (B8ZNU0; by sequence model)
- Streptococcus pneumoniae (strain ATCC BAA-255 / R6): pfkA, ATP-dependent 6-phosphofructokinase (Q8DQ85; by sequence model)
- Streptococcus pneumoniae (strain CGSP14): pfkA, ATP-dependent 6-phosphofructokinase (B2IP53; by sequence model)
- Streptococcus pneumoniae (strain Hungary19A-6): pfkA, ATP-dependent 6-phosphofructokinase (B1IB66; by sequence model)
- Streptococcus pneumoniae (strain JJA): pfkA, ATP-dependent 6-phosphofructokinase (C1CDP4; by sequence model)
- Streptococcus pneumoniae (strain P1031): pfkA, ATP-dependent 6-phosphofructokinase (C1CJY4; by sequence model)
- Streptococcus pneumoniae (strain Taiwan19F-14): pfkA, ATP-dependent 6-phosphofructokinase (C1CRZ7; by sequence model)
- Streptococcus pneumoniae serotype 19F (strain G54): pfkA, ATP-dependent 6-phosphofructokinase (B5E3Z8; by sequence model)
- Streptococcus pneumoniae serotype 2 (strain D39 / NCTC 7466): pfkA, ATP-dependent 6-phosphofructokinase (Q04L24; by sequence model)
- Streptococcus pneumoniae serotype 4 (strain ATCC BAA-334 / TIGR4): pfkA, ATP-dependent 6-phosphofructokinase (Q97RC6; by sequence model)
- Streptococcus pyogenes serotype M1: pfkA, ATP-dependent 6-phosphofructokinase (Q99ZD0; by sequence model)
- Streptococcus pyogenes serotype M12 (strain MGAS2096): pfkA, ATP-dependent 6-phosphofructokinase (Q1JBF7; by sequence model)
- Streptococcus pyogenes serotype M12 (strain MGAS9429): pfkA, ATP-dependent 6-phosphofructokinase (Q1JLD9; by sequence model)
- Streptococcus pyogenes serotype M18 (strain MGAS8232): pfkA, ATP-dependent 6-phosphofructokinase (Q8P0S6; by sequence model)
- Streptococcus pyogenes serotype M2 (strain MGAS10270): pfkA, ATP-dependent 6-phosphofructokinase (Q1JGH6; by sequence model)
- Streptococcus pyogenes serotype M28 (strain MGAS6180): pfkA, ATP-dependent 6-phosphofructokinase (Q48T86; by sequence model)
- Streptococcus pyogenes serotype M3 (strain ATCC BAA-595 / MGAS315): pfkA, ATP-dependent 6-phosphofructokinase (P0DD02; by sequence model)
- Streptococcus pyogenes serotype M3 (strain SSI-1): pfkA, ATP-dependent 6-phosphofructokinase (P0DD03; by sequence model)
- Streptococcus pyogenes serotype M4 (strain MGAS10750): pfkA, ATP-dependent 6-phosphofructokinase (Q1J694; by sequence model)
- Streptococcus pyogenes serotype M49 (strain NZ131): pfkA, ATP-dependent 6-phosphofructokinase (B5XLV6; by sequence model)
- Streptococcus pyogenes serotype M5 (strain Manfredo): pfkA, ATP-dependent 6-phosphofructokinase (A2RE65; by sequence model)
- Streptococcus pyogenes serotype M6 (strain ATCC BAA-946 / MGAS10394): pfkA, ATP-dependent 6-phosphofructokinase (Q5XBV2; by sequence model)
- Streptococcus sanguinis (strain SK36): pfkA, ATP-dependent 6-phosphofructokinase (A3CM69; by sequence model)
- Streptococcus suis (strain 05ZYH33): pfkA, ATP-dependent 6-phosphofructokinase (A4VTS0; by sequence model)
- Streptococcus thermophilus: pfkA, ATP-dependent 6-phosphofructokinase (Q9L9E3; by sequence model)
- Streptococcus thermophilus (strain ATCC BAA-491 / LMD-9): pfkA, ATP-dependent 6-phosphofructokinase (Q03KB7; by sequence model)
- Streptococcus uberis (strain ATCC BAA-854 / 0140J): pfkA, ATP-dependent 6-phosphofructokinase (B9DSA4; by sequence model)
- Sulfurihydrogenibium sp. (strain YO3AOP1): pfkA, ATP-dependent 6-phosphofructokinase (B2V7W7; by sequence model)
- Sulfurimonas denitrificans (strain ATCC 33889 / DSM 1251) (Thiomicrospira denitrificans (strain ATCC 33889 / DSM 1251)): pfkA, ATP-dependent 6-phosphofructokinase (Q30T53; by sequence model)
- Sulfurovum sp. (strain NBC37-1): pfkA, ATP-dependent 6-phosphofructokinase (A6QAB4; by sequence model)
- Sus scrofa (Pig): PFKM, ATP-dependent 6-phosphofructokinase, muscle type (Q2HYU2; physiological direction left-to-right; by sequence model)
- Synechocystis sp. (strain ATCC 27184 / PCC 6803 / Kazusa): pfkA1, ATP-dependent 6-phosphofructokinase 1 (P72830; by sequence model); pfkA2, ATP-dependent 6-phosphofructokinase 2 (Q55988; by sequence model)
- Teredinibacter turnerae (strain ATCC 39867 / T7901): pfkA, ATP-dependent 6-phosphofructokinase (C5BNR1; by sequence model)
- Thermoanaerobacter pseudethanolicus (strain ATCC 33223 / 39E) (Clostridium thermohydrosulfuricum): pfkA, ATP-dependent 6-phosphofructokinase (B0K7U7; by sequence model)
- Thermoanaerobacter sp. (strain X514): pfkA, ATP-dependent 6-phosphofructokinase (B0K6L2; by sequence model)
- Thermosynechococcus vestitus (strain NIES-2133 / IAM M-273 / BP-1): pfkA, ATP-dependent 6-phosphofructokinase (Q8DJB1; by sequence model)
- Thermotoga neapolitana (strain ATCC 49049 / DSM 4359 / NBRC 107923 / NS-E): pfkA, ATP-dependent 6-phosphofructokinase (B9K6R9; by sequence model)
- Thermotoga petrophila (strain ATCC BAA-488 / DSM 13995 / JCM 10881 / RKU-1): pfkA, ATP-dependent 6-phosphofructokinase (A5IKL2; by sequence model)
- Thermotoga sp. (strain RQ2): pfkA, ATP-dependent 6-phosphofructokinase (B1L9U3; by sequence model)
- Thermus thermophilus (strain ATCC BAA-163 / DSM 7039 / HB27): pfkA, ATP-dependent 6-phosphofructokinase (Q72H98; by sequence model)
- Tolumonas auensis (strain DSM 9187 / NBRC 110442 / TA 4): pfkA, ATP-dependent 6-phosphofructokinase (C4LEQ5; by sequence model)
- Treponema pallidum (strain DSM 117211 / Nichols): pfkA, ATP-dependent 6-phosphofructokinase (O83146; by sequence model)
- Trichormus variabilis (strain ATCC 29413 / PCC 7937) (Anabaena variabilis): pfkA, ATP-dependent 6-phosphofructokinase (Q3M8N2; by sequence model)
- Triticum aestivum (Wheat): PFK, ATP-dependent 6-phosphofructokinase (Q8H215; by similarity)
- Trypanoplasma borreli: pfk, ATP-dependent 6-phosphofructokinase (Q8WPP2; by sequence model)
- Ureaplasma parvum serovar 3 (strain ATCC 700970): pfkA, Probable ATP-dependent 6-phosphofructokinase (Q9PQV8; by similarity)
- Vibrio campbellii (strain ATCC BAA-1116): pfkA, ATP-dependent 6-phosphofructokinase (A7MX59; by sequence model)
- Vibrio cholerae serotype O1 (strain ATCC 39315 / El Tor Inaba N16961): pfkA, ATP-dependent 6-phosphofructokinase (Q9KNP2; by sequence model)
- Vibrio parahaemolyticus serotype O3:K6 (strain RIMD 2210633): pfkA, ATP-dependent 6-phosphofructokinase (Q87KX0; by sequence model)
- Vibrio vulnificus (strain CMCP6): pfkA, ATP-dependent 6-phosphofructokinase (Q8DCY1; by sequence model)
- Vibrio vulnificus (strain YJ016): pfkA, ATP-dependent 6-phosphofructokinase (Q7MGW6; by sequence model)
- Winmispira thermophila (strain ATCC 49972 / DSM 6192 / RI 19.B1) (Spirochaeta thermophila): pfkA, ATP-dependent 6-phosphofructokinase (E0RTD9; by sequence model)
- Wolinella succinogenes (strain ATCC 29543 / DSM 1740 / CCUG 13145 / JCM 31913 / LMG 7466 / NCTC 11488 / FDC 602W) (Vibrio succinogenes): pfkA, ATP-dependent 6-phosphofructokinase (Q7M9C2; by sequence model)
- Yarrowia lipolytica (strain CLIB 122 / E 150) (Yeast) (Candida lipolytica): PFK1, ATP-dependent 6-phosphofructokinase (P59680; by sequence model)
- Yersinia enterocolitica serotype O:8 / biotype 1B (strain NCTC 13174 / 8081): pfkA, ATP-dependent 6-phosphofructokinase (A1JHZ3; by sequence model)
- Yersinia pestis: pfkA, ATP-dependent 6-phosphofructokinase (Q8ZJL6; by sequence model)
- Yersinia pestis (strain Pestoides F): pfkA, ATP-dependent 6-phosphofructokinase (A4TSA7; by sequence model)
- Yersinia pestis bv. Antiqua (strain Angola): pfkA, ATP-dependent 6-phosphofructokinase (A9R6A3; by sequence model)
- Yersinia pestis bv. Antiqua (strain Antiqua): pfkA, ATP-dependent 6-phosphofructokinase (Q1C297; by sequence model)
- Yersinia pestis bv. Antiqua (strain Nepal516): pfkA, ATP-dependent 6-phosphofructokinase (Q1CD33; by sequence model)
- Yersinia pseudotuberculosis serotype I (strain IP32953): pfkA, ATP-dependent 6-phosphofructokinase (Q66GA8; by sequence model)
- Yersinia pseudotuberculosis serotype IB (strain PB1/+): pfkA, ATP-dependent 6-phosphofructokinase (B2JZA3; by sequence model)
- Yersinia pseudotuberculosis serotype O:1b (strain IP 31758): pfkA, ATP-dependent 6-phosphofructokinase (A7FCW1; by sequence model)
- Yersinia pseudotuberculosis serotype O:3 (strain YPIII): pfkA, ATP-dependent 6-phosphofructokinase (B1JQU4; by sequence model)

Literature: PMID:4224472, PMID:4248230, PMID:12981037, PMID:23729568, PMID:26205495, PMID:4237772
